Possible Homo sapiens genes, matched automatically to the figure's text: BID, CASP8, CASP9, CASP3

Caption: Apoptotic pathway and targets for complexes 1, 2, 3, and 4.
Paper: New Findings in the Signaling Pathways of cis and trans Platinum Iodido Complexes’ Interaction with DNA of Cancer Cells. Adoración G. Quiroga, et al. ACS Omega. 2019 Dec 24;4(26):21855-21861. PMC6933576, F11
Pathway figure: Apoptotic pathway and targets for complexes 1, 2, 3, and 4
